RHEA:88411: tridecanoyl-CoA + L-tyrosine = N-(tridecanoyl)-L-tyrosine + CoA + H(+)

Participants:
- tridecanoyl-CoA [tridecanoyl-CoA(4−)]: CHEBI:84061; formula C34H56N7O17P3S, charge -4
- L-tyrosine [L-tyrosine zwitterion]: CHEBI:58315; formula C9H11NO3, charge 0; SMILES [NH3+][C@@H](Cc1ccc(O)cc1)C(=O)[O-]
- N-(tridecanoyl)-L-tyrosine [N-(tridecanoyl)-L-tyrosine(1-)]: CHEBI:747645; formula C22H34NO4, charge -1
- CoA [coenzyme A(4−)]: CHEBI:57287; formula C21H32N7O16P3S, charge -4; SMILES CC(C)(COP(=O)([O-])OP(=O)([O-])OC[C@H]1O[C@@H](n2cnc3c(N)ncnc32)[C@H](O)[C@@H]1OP(=O)([O-])[O-])[C@@H](O)C(=O)NCCC(=O)NCCS
- H(+) [hydron]: CHEBI:15378; formula H, charge 1; SMILES [H+]
Status: approved, chemically balanced.
Specific form of: a fatty acyl-CoA + L-tyrosine = an N-(fatty acyl)-L-tyrosine + CoA + H(+) (RHEA:88235)

Literature: PMID:37328106
